Complex: bZIP transcription factor complex, ATF4-NFE2
Organism: Homo sapiens
Complex Portal accession: CPX-6568
Also called: ATF4-NF-E2 transcription factor complex
Assembly: Heterodimer

Transcription factor complex which binds to a specific DNA consensus sequence to regulate transcription. The DNA recognition sequence depends on the composition of the bZIP dimer with the complex either binding to the preferred region of one of the partners or to a novel bZIP cognate site. ATF4 acts both as a regulator of normal cellular processes and also coordinates the general retrograde response to stress, acting downstream of the integrated stress response signaling pathways to decrease global translation.

Properties: Dimerization is mediated by the basic leucine-zipper (bZIP) 60-80 amino acid domain, consisting of a highly conserved DNA binding basic region and a more diversified leucine zipper dimerization region. The latter domain adopts an alpha helical structure where leucine, or leucine-like, side chains line up on the same side of the helix and interact with the alpha helix of the leucine zipper of the other family member to enable dimer formation. DNA binding specificity appears to be linked to low-affinity binding sites which guide transcription factors to their cognate target sites.

Gene Ontology: nucleus (GO:0005634); regulation of transcription by RNA polymerase II (GO:0006357); RNA polymerase II transcription regulatory region sequence-specific DNA binding (GO:0000977); DNA-binding transcription factor activity, RNA polymerase II-specific (GO:0000981); RNA polymerase II transcription regulator complex (GO:0090575); integrated stress response signaling (GO:0140467)

Components:
1. ATF4 (Cyclic AMP-dependent transcription factor ATF-4, UniProt P18848), 1 copy
2. NFE2 (Transcription factor NF-E2 45 kDa subunit, UniProt Q16621), 1 copy

Evidence: physical interaction evidence used in manual assertion (ECO:0000353); intact:EBI-26588713
References: PMID 23661758, PMID 28186491, PMID 28566324